Organism: Homo sapiens

Steps (the source gives no order):

1. Transcription
Template: coding region of Ptch1 gene (IMR_0001980)
Product: transcript of Ptch1 gene (IGS_0000037) (RNA)
Compartment: nucleus
References, PMID: 19147008

2. Transcription
Template: coding region of Hh target gene (IMR_0001980)
Product: transcript of Hh target gene (IGS_0000037) (RNA)
Compartment: nucleus
References, PMID: 19147008

3. Transcription
Template: coding region of Gli1 target gene (IMR_0001980)
Product: transcript of Gli1 gene (IGS_0000037) (RNA)
Compartment: nucleus
References, PMID: 19147008

4. Translocation
Equation: Gli2 [cytosol] -> Gli2 [nucleus]
References, PMID: 19147008

Participating genes (sub-pathways included) (11): ARRB2, DHH, GLI2, GRK2, IGS_0000037, IHH, IMR_0001980, KIF3A, PTCH1, SHH, SMO

These steps make up the pathway: Signaling with Hh ( Hedgehog signaling pathway )
INOH (Pathway Commons 12) MI0026270; GO: smoothened signaling pathway (GO:0007224)

Contains the pathways:
- Activation of Smo ( Hedgehog signaling pathway )
- Inactivation of Ptc by Hh ( Hedgehog signaling pathway )

References, PMID: 19081070, 19147008